MNXR172742: aldose reductase

Reaction: Enzyme-NADP+ complex (MNXM1100139) = Aldose reductase (MNXM1100140) + NADP(+) (MNXM5)
Not balanced or not checked.
EC numbers: 1.1.1.21 (aldose reductase)

The same reaction in each source database:
- SABIO-RK 14937: NADP+ + Aldose reductase = Enzyme-NADP+ complex
